iECS88_1305: genome-scale metabolic model of Escherichia coli S88
A model in the BiGG Models knowledgebase.

The model has 2729 reactions, 1942 metabolites and 1304 genes. Metabolites by compartment: cytosol 1082, periplasm 475, extracellular space 385.

Subsystems (reactions, genes):
- Extracellular exchange: 384, 0
- Transport, Inner Membrane: 322, 226
- Transport, Outer Membrane Porin: 271, 6
- Glycerophospholipid Metabolism: 246, 24
- Cofactor and Prosthetic Group Biosynthesis: 228, 180
- Alternate Carbon Metabolism: 168, 145
- Nucleotide Salvage Pathway: 140, 77
- Cell Envelope Biosynthesis: 132, 50
- Inorganic Ion Transport and Metabolism: 119, 80
- Lipopolysaccharide Biosynthesis / Recycling: 56, 43
- Membrane Lipid Metabolism: 52, 15
- Oxidative Phosphorylation: 49, 91
- Transport, Outer Membrane: 47, 25
- Arginine and Proline Metabolism: 41, 39
- Murein Recycling: 37, 28
- Unassigned: 27, 33
- Reactions with no subsystem: 27, 31
- Purine and Pyrimidine Biosynthesis: 26, 22
- Tyrosine, Tryptophan, and Phenylalanine Metabolism: 23, 24
- tRNA Charging: 22, 23
- Glycolysis/Gluconeogenesis: 22, 31
- Transport Outer Membrane Porin: 20, 5
- Threonine and Lysine Metabolism: 19, 19
- Valine, Leucine, and Isoleucine Metabolism: 16, 15
- Transport: 15, 14
- Murein Biosynthesis: 15, 10
- Citric Acid Cycle: 14, 21
- Cysteine Metabolism: 14, 25
- Methionine Metabolism: 14, 13
- Glycine and Serine Metabolism: 14, 14
- Pentose Phosphate Pathway: 12, 14
- Pyruvate Metabolism: 11, 27
- Alanine and Aspartate Metabolism: 10, 13
- Histidine Metabolism: 10, 9
- Transport Inner Membrane: 10, 6
- Methylglyoxal Metabolism: 9, 8
- Nitrogen Metabolism: 9, 14
- Folate Metabolism: 9, 10
- Transport; Inner Membrane: 9, 1
- Anaplerotic Reactions: 8, 10
- Lipopolysaccharide Biosynthesis,  Recycling: 8, 4
- Intracellular demand: 7, 0
- Glutamate Metabolism: 6, 9
- Biomass and maintenance functions: 4, 1
- Glyoxylate Metabolism: 4, 4
- Exchange: 3, 3
- Alternate Carbon source: 3, 5
- Lysine Metabolism: 3, 3
- iron metabolism: 2, 1
- penicillin breakdown: 2, 4
- Lipopolysaccharide Biosynthesis Recycling: 2, 6
- Transport Outer Membrane: 1, 4
- Histidine metabolism: 1, 0
- Translation: 1, 1
- siderophore biosynthesis: 1, 1
- purine metabolism: 1, 1
- Tryptophan metabolism: 1, 1
- Benzoate degradation: 1, 1
- Aromatic Acid Breakdown: 1, 4

Biomass reaction E. coli biomass objective function (iJO1366) - WT - with 53.95 GAM estimate: 0.000223 10-Formyltetrahydrofolate [cytosol] + 0.000223 2-Demethylmenaquinol 8 [cytosol] + 2.5e-05 [2Fe-2S] iron-sulfur cluster [cytosol] + 0.000248 [4Fe-4S] iron-sulfur cluster [cytosol] + 0.000223 5-Methyltetrahydrofolate [cytosol] + 0.000279 Acetyl-CoA [cytosol] + 0.000223 Adenosylcobalamin [cytosol] + 0.499149 L-Alanine [cytosol] + 0.000223 S-Adenosyl-L-methionine [cytosol] + 0.28742 L-Arginine [cytosol] + 0.234232 L-Asparagine [cytosol] + 0.234232 L-Aspartate [cytosol] + 54.12 ATP [cytosol] + 0.000116 Bis-molybdopterin guanine dinucleotide [cytosol] + 2e-06 Biotin [cytosol] + 0.004952 Calcium [cytosol] + 0.000223 Chorismate [cytosol] + 0.004952 Chloride [cytosol] + 0.002944 Cardiolipin (tetrahexadecanoyl, n-C16:0) [periplasm] + 0.00229 Cardiolipin (tetrahexadec-9-enoyl, n-C16:1) [periplasm] + 0.00118 Cardiolipin (tetraoctadec-11-enoyl, n-C18:1) [periplasm] + 0.000168 Coenzyme A [cytosol] + 2.4e-05 Co2+ [cytosol] + 0.008151 Core oligosaccharide lipid A [extracellular space] + 0.129799 CTP [cytosol] + 0.000674 Copper [cytosol] + 0.088988 L-Cysteine [cytosol] + 0.024805 DATP [cytosol] + 0.025612 DCTP [cytosol] + 0.025612 DGTP [cytosol] + 0.024805 DTTP [cytosol] + 0.000223 Enterochelin [cytosol] + 0.000223 Flavin adenine dinucleotide oxidized [cytosol] + 0.006388 Fe2+ [cytosol] + 0.007428 Iron (Fe3+) [cytosol] + 0.255712 L-Glutamine [cytosol] + 0.255712 L-Glutamate [cytosol] + 0.595297 Glycine [cytosol] + 0.154187 Glycogen [cytosol] + 0.000223 Reduced glutathione [cytosol] + 0.209121 GTP [cytosol] + 48.7529 H2O [cytosol] + 0.000223 Heme O [cytosol] + 0.092056 L-Histidine [cytosol] + 0.282306 L-Isoleucine [cytosol] + 0.18569 Potassium [cytosol] + 0.437778 L-Leucine [cytosol] + 3e-06 Lipoate (protein bound) [cytosol] + 0.333448 L-Lysine [cytosol] + 3.1e-05 Malonyl CoA [cytosol] + 0.149336 L-Methionine [cytosol] + 0.008253 Magnesium [cytosol] + 0.000223 5,10-Methylenetetrahydrofolate [cytosol] + 0.000658 Manganese [cytosol] + 7e-06 Molybdate [cytosol] + 7e-06 Molybdopterin cytosine dinucleotide [cytosol] + 7e-06 Molybdopterin guanine dinucleotide [cytosol] + 0.000223 Menaquinol 8 [cytosol] + 0.001345 Two linked disacharide tripeptide murein units (uncrosslinked, middle of chain) [periplasm] + 0.000605 Two disacharide linked murein units, tripeptide crosslinked tetrapeptide (A2pm->D-ala) (middle of chain) [periplasm] + 0.005381 Two linked disacharide tetrapeptide murein units (uncrosslinked, middle of chain) [periplasm] + 0.005448 Two disacharide linked murein units, tetrapeptide corsslinked tetrapeptide (A2pm->D-ala) (middle of chain) [periplasm] + 0.000673 Three disacharide linked murein units (tetrapeptide crosslinked tetrapeptide (A2pm->D-ala) & tetrapeptide corsslinked tetrapeptide (A2pm->D-ala)) (middle of chain) [periplasm] + 0.001787 Nicotinamide adenine dinucleotide [cytosol] + 4.5e-05 Nicotinamide adenine dinucleotide - reduced [cytosol] + 0.000112 Nicotinamide adenine dinucleotide phosphate [cytosol] + 0.000335 Nicotinamide adenine dinucleotide phosphate - reduced [cytosol] + 0.012379 Ammonium [cytosol] + 0.000307 Nickel [cytosol] + 0.012366 Phosphatidylethanolamine (dihexadecanoyl, n-C16:0) [cytosol] + 0.031798 Phosphatidylethanolamine (dihexadecanoyl, n-C16:0) [periplasm] + 0.009618 Phosphatidylethanolamine (dihexadec-9enoyl, n-C16:1) [cytosol] + 0.024732 Phosphatidylethanolamine (dihexadec-9enoyl, n-C16:1) [periplasm] + 0.004957 Phosphatidylethanolamine (dioctadec-11-enoyl, n-C18:1) [cytosol] + 0.012747 Phosphatidylethanolamine (dioctadec-11-enoyl, n-C18:1) [periplasm] + 0.005707 Phosphatidylglycerol (dihexadecanoyl, n-C16:0) [cytosol] + 0.004892 Phosphatidylglycerol (dihexadecanoyl, n-C16:0) [periplasm] + 0.004439 Phosphatidylglycerol (dihexadec-9-enoyl, n-C16:1) [cytosol] + 0.003805 Phosphatidylglycerol (dihexadec-9-enoyl, n-C16:1) [periplasm] + 0.002288 Phosphatidylglycerol (dioctadec-11-enoyl, n-C18:1) [cytosol] + 0.001961 Phosphatidylglycerol (dioctadec-11-enoyl, n-C18:1) [periplasm] + 0.180021 L-Phenylalanine [cytosol] + 0.000223 Protoheme [cytosol] + 0.214798 L-Proline [cytosol] + 0.03327 Putrescine [cytosol] + 0.000223 Pyridoxal 5'-phosphate [cytosol] + 0.000223 Ubiquinol-8 [cytosol] + 0.000223 Riboflavin [cytosol] + 0.209684 L-Serine [cytosol] + 0.000223 Siroheme [cytosol] + 0.004126 Sulfate [cytosol] + 0.006744 Spermidine [cytosol] + 9.8e-05 Succinyl-CoA [cytosol] + 0.000223 5,6,7,8-Tetrahydrofolate [cytosol] + 0.000223 Thiamine diphosphate [cytosol] + 0.246506 L-Threonine [cytosol] + 0.055234 L-Tryptophan [cytosol] + 0.133993 L-Tyrosine [cytosol] + 5.5e-05 Undecaprenyl diphosphate [cytosol] + 0.140101 UTP [cytosol] + 0.411184 L-Valine [cytosol] + 0.000324 Zinc [cytosol] => 53.95 ADP [cytosol] + 53.95 H+ [cytosol] + 53.9459 Phosphate [cytosol] + 0.749831 Diphosphate [cytosol]

Biomass reaction E. coli biomass objective function (iJO1366) - core - with 53.95 GAM estimate: 0.000223 10-Formyltetrahydrofolate [cytosol] + 2.6e-05 [2Fe-2S] iron-sulfur cluster [cytosol] + 0.000223 2-Octaprenyl-6-hydroxyphenol [cytosol] + 0.00026 [4Fe-4S] iron-sulfur cluster [cytosol] + 0.513689 L-Alanine [cytosol] + 0.000223 S-Adenosyl-L-methionine [cytosol] + 0.295792 L-Arginine [cytosol] + 0.241055 L-Asparagine [cytosol] + 0.241055 L-Aspartate [cytosol] + 54.1248 ATP [cytosol] + 0.000122 Bis-molybdopterin guanine dinucleotide [cytosol] + 2e-06 Biotin [cytosol] + 0.005205 Calcium [cytosol] + 0.005205 Chloride [cytosol] + 0.000576 Coenzyme A [cytosol] + 2.5e-05 Co2+ [cytosol] + 0.133508 CTP [cytosol] + 0.000709 Copper [cytosol] + 0.09158 L-Cysteine [cytosol] + 0.026166 DATP [cytosol] + 0.027017 DCTP [cytosol] + 0.027017 DGTP [cytosol] + 0.026166 DTTP [cytosol] + 0.000223 Flavin adenine dinucleotide oxidized [cytosol] + 0.006715 Fe2+ [cytosol] + 0.007808 Iron (Fe3+) [cytosol] + 0.26316 L-Glutamine [cytosol] + 0.26316 L-Glutamate [cytosol] + 0.612638 Glycine [cytosol] + 0.215096 GTP [cytosol] + 48.6015 H2O [cytosol] + 0.094738 L-Histidine [cytosol] + 0.290529 L-Isoleucine [cytosol] + 0.195193 Potassium [cytosol] + 0.019456 KDO(2)-lipid IV(A) [extracellular space] + 0.450531 L-Leucine [cytosol] + 0.343161 L-Lysine [cytosol] + 0.153686 L-Methionine [cytosol] + 0.008675 Magnesium [cytosol] + 0.000223 5,10-Methylenetetrahydrofolate [cytosol] + 0.000691 Manganese [cytosol] + 7e-06 Molybdate [cytosol] + 0.013894 Two disacharide linked murein units, pentapeptide crosslinked tetrapeptide (A2pm->D-ala) (middle of chain) [periplasm] + 0.001831 Nicotinamide adenine dinucleotide [cytosol] + 0.000447 Nicotinamide adenine dinucleotide phosphate [cytosol] + 0.013013 Ammonium [cytosol] + 0.000323 Nickel [cytosol] + 0.017868 Phosphatidylethanolamine (dihexadecanoyl, n-C16:0) [cytosol] + 0.045946 Phosphatidylethanolamine (dihexadecanoyl, n-C16:0) [periplasm] + 0.054154 Phosphatidylethanolamine (dihexadec-9enoyl, n-C16:1) [cytosol] + 0.02106 Phosphatidylethanolamine (dihexadec-9enoyl, n-C16:1) [periplasm] + 0.185265 L-Phenylalanine [cytosol] + 0.000223 Protoheme [cytosol] + 0.221055 L-Proline [cytosol] + 0.000223 Pyridoxal 5'-phosphate [cytosol] + 0.000223 Riboflavin [cytosol] + 0.215792 L-Serine [cytosol] + 0.000223 Siroheme [cytosol] + 0.004338 Sulfate [cytosol] + 0.000223 5,6,7,8-Tetrahydrofolate [cytosol] + 0.000223 Thiamine diphosphate [cytosol] + 0.253687 L-Threonine [cytosol] + 0.056843 L-Tryptophan [cytosol] + 0.137896 L-Tyrosine [cytosol] + 5.5e-05 Undecaprenyl diphosphate [cytosol] + 0.144104 UTP [cytosol] + 0.423162 L-Valine [cytosol] + 0.000341 Zinc [cytosol] => 53.95 ADP [cytosol] + 53.95 H+ [cytosol] + 53.9457 Phosphate [cytosol] + 0.773903 Diphosphate [cytosol]